Mercuric Chloride
Fundulus lima, Comparative Toxicogenomics Database, MeSH D008627

Mercuric Chloride results in decreased activity of protein:
- ABCC2 (PMID 11961059)

Interactions in context:
- bisindolylmaleimide I inhibits the reaction [Mercuric Chloride results in decreased activity of ABCC2 protein] (PMID 11961059)
- Nifedipine inhibits the reaction [Mercuric Chloride results in decreased activity of ABCC2 protein] (PMID 11961059)
- RES 701-1 inhibits the reaction [Mercuric Chloride results in decreased activity of ABCC2 protein] (PMID 11961059)
